Organism: Homo sapiens

Regulation collected from pathway and interaction resources:
- TP53 (Cellular tumor antigen p53) acts on [this gene product] [IntAct, Sparser; PMID 20562916]
- 92577 inhibits [this gene product] [SIGNOR; PMID 19233143]
- Binding partners, no direction known: HSF4 [HPRD, InnateDB, Lit-BM-17; PMID 16581800]

Intercellular roles and location: intracellular, transmembrane

Target: DUSP26
Identifier: Q9BV47
Protein name: Dual specificity protein phosphatase 26